Pentose and glucuronate interconversions in Acinetobacter baumannii ATCC 19606 = CIP 70.34 = JCM 6841
Subsystem of Curated model of A. baumannii ATCC 19606 (BioModels MODEL2406250008), a genome-scale metabolic model of Acinetobacter baumannii ATCC 19606 = CIP 70.34 = JCM 6841. It holds 12 reactions and 15 genes.

reaction | equation | compartment | EC | gene rule | PMID
UTP:alpha-D-glucose-1-phosphate uridylyltransferase | D-Glucose 1-phosphate + UTP -> UDP-glucose + Diphosphate | cytoplasm | 2.7.7.9, 2.7.7.64 | PROKKA_01042 | -
UDP-glucose:NAD+ 6-oxidoreductase | UDP-glucose + 2 NAD+ + H2O -> UDP-glucuronate + 2 NADH + 2 H+ | cytoplasm | 1.1.1.22 | PROKKA_01041 | -
D-Ribulose-5-phosphate 3-epimerase | D-Ribulose 5-phosphate <-> D-Xylulose 5-phosphate | cytoplasm | 5.1.3.1 | PROKKA_00494 | -
L-Arabitol:NADP+ 1-oxidoreductase | L-Arabinose + NADPH + H+ <-> L-Arabitol + NADP+ | cytoplasm | 1.1.1.21 | PROKKA_01337 or PROKKA_00692 | -
L-Arabitol:NAD+ 1-oxidoreductase | L-Arabinose + NADH + H+ <-> L-Arabitol + NAD+ | cytoplasm | 1.1.1.21 | PROKKA_01337 | -
L-Arabinitol 4-dehydrogenase | L-Arabitol + NAD+ -> L-Xylulose + NADH + H+ | cytoplasm | 1.1.1.12 | PROKKA_03609 | -
Xylitol:NADP+ 4-oxidoreductase (L-xylulose-forming) | L-Xylulose + NADPH + H+ -> Xylitol + NADP+ | cytoplasm | 1.1.1.12 | PROKKA_00230 or PROKKA_02807 or PROKKA_00211 | -
Xylitol:NADP+ oxidoreductase | Xylitol + NADP+ <-> D-Xylose + NADPH + H+ | cytoplasm | 1.1.1.21 | PROKKA_01337 or PROKKA_00692 | -
Xylitol:NAD+ 2-oxidoreductase (D-xylulose-forming) | Xylitol + NAD+ <-> D-Xylulose + NADH + H+ | cytoplasm | 1.1.1.14 | PROKKA_03609 | -
ATP:D-xylulose 5-phosphotransferase | D-Xylulose + ATP -> ADP + D-Xylulose 5-phosphate | cytoplasm | 2.7.1.17 | PROKKA_01929 | -
2,5-Dioxopentanoate:NADP+ 5-oxidoreductase | 2,5-Dioxopentanoate + NADP+ + H2O -> 2-Oxoglutarate + NADPH + H+ | cytoplasm | 1.2.1.26 | PROKKA_02833 or PROKKA_03662 or PROKKA_02794 or PROKKA_03329 | -
ATP:D-ribose 5-phosphotransferase | D-Ribose + ATP -> D-Ribose 5-phosphate + ADP | cytoplasm | - | PROKKA_02709 | -